Relations of Homo sapiens TAS2R46 in Comparative Toxicogenomics Database, through Pathway Commons
This database curates links between chemicals and genes. Its gene-to-gene pairs are inferred by rule, often only because both genes are linked to the same chemical, so the cited papers may not show a direct effect.

TAS2R46 is affected by CGP 52608 [PMID 28238834]; benzo[a]pyrene [PMID 22316170]; ethanol [PMID 23378141]; folic acid [PMID 23378141]; methylisothiazolinone [PMID 31629900]; silicon dioxide [PMID 25895662].
TAS2R46 is in a complex with RORA.